QC prevents oxidative stress leading to damage by activating the Nrf2 pathway
Potential Therapeutic Targets of Quercetin and Its Derivatives: Its Role in the Therapy of Cognitive Impairment. Md. Jakaria, et al. J Clin Med. 2019 Nov;8(11):1789. PMC6912580, F4

QC prevents oxidative stress leading to damage by activating the Nrf2 pathway. QC-mediated Nrf2 activation leads to transcriptional activation of antioxidant response elements. This activation results in prevention against oxidative damage and ultimately leads to amelioration of cognitive impairment. Keap1: Kelch-like ECH-associated protein 1; Nrf2-ARE: Nuclear factor erythroid 2.

Automatic matches of the figure's words to Homo sapiens gene names (unchecked): KEAP1, SMN1, MAF
